Decline, Population leads to Alteration, Food-web structures
Key event relationship 1265, AOP-Wiki
Upstream event: Decline, Population
Downstream event: Alteration, Food-web structures

Part of:
- Juvenile hormone receptor agonism leading to male offspring induction associated population decline (AOP 201)